Type: chemical
Organism: Homo sapiens

Targets:
[this chemical] down-regulates the activity of ACHE by chemical inhibition. PMID 9301662

Regulator: edrophonium
Identifier: CHEBI:251408